A KEGG module

## Required orthologs, block by block
1. MarR family transcriptional regulator, multiple gene regulator MgrA (mgrA, K18906)
2. MFS transporter, DHA2 family, metal-tetracycline-proton antiporter (tetB, K08168)

## Logical definition
K18906 K08168

## Organisms with the complete set
- 67 genomes: Bacteria 67
- Including Staphylococcus aureus subsp. aureus N315 (MRSA/VSSA), Staphylococcus aureus subsp. aureus Mu50 (MRSA/VISA), Staphylococcus aureus subsp. aureus Mu3 (MRSA/hetero-VISA), Staphylococcus aureus subsp. aureus JH1 (MRSA/VSSA), Staphylococcus aureus subsp. aureus JH9 (MRSA/VISA), Staphylococcus aureus subsp. aureus MW2 (CA-MRSA)

The module described above: Tetracycline resistance, efflux pump Tet38
KEGG module M00704
Class: Signature modules > Gene set > Drug resistance

## Comment
- Resistance mechanism: limitation of drug accumulation as a result of active drug efflux

## References
- Truong-Bolduc QC et al. MgrA is a multiple regulator of two new efflux pumps in Staphylococcus aureus. J Bacteriol 187:2395-405 (2005) doi:10.1128/JB.187.7.2395-2405.2005
- Fernandez L and Hancock RE. Adaptive and mutational resistance: role of porins and efflux pumps in drug resistance. Clin Microbiol Rev 25:661-81 (2012) doi:10.1128/CMR.00043-12
